MNXR187754: flavonone 3'-hydroxylase

Reaction: Reduced flavin + a flavanone + O2 = Flavin + 3-Hydroxy-Flavanones + H2O
Not balanced or not checked.
Compounds:
- Reduced flavin (MNXM728242; seedM:cpd21035), C12H11N4O2*, charge 0, SMILES [*]N1C2=CC(C)=C(C)C=C2NC2C(=O)NC(=O)N=C21
- a flavanone (MNXM729999; chebi:28863), C15H2O2*10, charge 0, SMILES [*]C1=C([*])C([*])=C(C2OC3=C(C(=O)C2[*])C([*])=C([*])C([*])=C3[*])C([*])=C1[*]
- O2 (MNXM735438; chebi:15379), O2, charge 0, SMILES O=O
- Flavin (MNXM729101; seedM:cpd11630), C12H9N4O2*, charge 0, SMILES [*]N1C2=CC(C)=C(C)C=C2N=C2C(=O)NC(=O)N=C21
- 3-Hydroxy-Flavanones (MNXM736020; seedM:cpd22019), C15H3O3*9, charge 0, SMILES [*]C1=C([*])C([*])=C2C(=O)C([*])C(C3=C([*])C([*])=C([*])C(O)=C3[*])OC2=C1[*]
- H2O (WATER; mnx:WATER), H2O, charge 0, SMILES [H]O[H]

The same reaction in each source database:
- ModelSEED rxn48000 (flavonone 3'-hydroxylase): O2 + Reduced flavin + FLAVANONES = H2O + Flavin + 3-Hydroxy-Flavanones
